MNXR136787: (R)-phenyllactyl-CoA:tropine O-phenyllactyltransferase

Reaction: (R)-littorine = (R)-3-phenyllactate + tropine
Not balanced or not checked.
Compounds:
- (R)-littorine (MNXM5812; chebi:234341), C17H24NO3, charge 1, SMILES C[NH+]1[C@@H]2CC[C@H]1C[C@@H](OC(=O)[C@H](O)CC1=CC=CC=C1)C2
- (R)-3-phenyllactate (MNXM726662; chebi:11009), C9H9O3, charge -1, SMILES O=C([O-])[C@H](O)CC1=CC=CC=C1
- tropine (MNXM733338; chebi:57554), C8H16NO, charge 1, SMILES C[NH+]1[C@@H]2CC[C@H]1C[C@@H](O)C2
EC numbers: 2.3.1.-

The same reaction in each source database:
- ModelSEED rxn12079 ((R)-phenyllactyl-CoA:tropine O-phenyllactyltransferase; R08432): Tropine + PLCT = Littorine
